CRLF-CLCF1 signaling pathway involving CNTFR-IL6ST-LIFR complex via PTPN11 (human)
Organism: Homo sapiens
Type: Gene Ontology causal activity model

Steps, upstream to downstream:
1. protein carrier activity, enabled by CRLF1 [PMID 10966616]
   input: CLCF1 [PMID 10966616]
   occurs in: extracellular region [PMID 10966616]
   part of: protein secretion (part of cytokine-mediated signaling pathway) [PMID 10966616]
   directly positively regulates (+) step 3 (CRLF-CLCF1 complex cytokine activity) [PMID 10966616]; step 2 (CLCF1 cytokine activity) [PMID 10966616]
2. cytokine activity, enabled by CLCF1 [PMID 10500198]
   occurs in: extracellular region [PMID 10966616]
   part of: cytokine-mediated signaling pathway [PMID 10500198]
   directly positively regulates (+) step 3 (CRLF-CLCF1 complex cytokine activity) [PMID 10966616]
3. cytokine activity, enabled by CRLF-CLCF1 complex (made of CLCF1, CRLF1) [PMID 10966616]
   input: CNTFR [PMID 11294841]
   occurs in: extracellular region [PMID 10966616]
   part of: cytokine-mediated signaling pathway [PMID 10966616]
   directly positively regulates (+) step 4 (CNTFR cytokine receptor activity) [PMID 10966616]
4. cytokine receptor activity, enabled by CNTFR (part of ciliary neurotrophic factor receptor complex) [PMID 36930708]
   input: IL6ST [PMID 36930708]; LIFR [PMID 36930708]
   occurs in: external side of plasma membrane [PMID 1648265]
   part of: cytokine-mediated signaling pathway [PMID 11294841]
   directly positively regulates (+) step 6 (IL6ST cytokine activity) [PMID 36930708]; step 5 (LIFR coreceptor activity) [PMID 36930708]
5. coreceptor activity, enabled by LIFR (part of ciliary neurotrophic factor receptor complex) [PMID 11294841]
   input: PTPN11 [PMID 11294841]
   occurs in: plasma membrane [PMID 1915266]
   part of: cytokine-mediated signaling pathway [PMID 11294841]
   directly positively regulates (+) step 7 (PTPN11 non-membrane spanning protein tyrosine phosphatase activity) [PMID 11294841]
6. cytokine activity, enabled by IL6ST (part of ciliary neurotrophic factor receptor complex) [PMID 11294841]
   input: PTPN11 [PMID 11294841]
   occurs in: plasma membrane [PMID 19915009]
   part of: cytokine-mediated signaling pathway [PMID 11294841]
   directly positively regulates (+) step 7 (PTPN11 non-membrane spanning protein tyrosine phosphatase activity) [PMID 11294841]
7. non-membrane spanning protein tyrosine phosphatase activity, enabled by PTPN11 [PMID 20170098]
   occurs in: cytoplasm [PMID 10940933]
   part of: cytokine-mediated signaling pathway [PMID 11294841]

Gene products: CLCF1, CNTFR, CRLF1, IL6ST, LIFR, PTPN11